Text mining of the figure suggests these Homo sapiens genes: MTOR, RPTOR, YY1, SPHK2, STAT3

Caption: The mechanism underlying the RPTOR-promoted NSCLC-BM via the SPHK2/S1P/STAT3 signaling pathway. RPTOR regulated the transcriptional activation of the ceramidase SPHK2 by binding to the transcription factor YY1. SPHK2 catalyzed the degradation of ceramide to S1P. The latter, in turn, activated the STAT3 signaling pathway by binding to S1PR1 (solid lines), altering the microenvironment and enhancing the permeability of the BBB (dotted lines), resulting in the BM of NSCLC
Paper: RPTOR blockade suppresses brain metastases of NSCLC by interfering the ceramide metabolism via hijacking YY1 binding. Ying Lin, et al. J Exp Clin Cancer Res. 2024;43:1. PMC10759737, F6
Pathway figure: RPTOR blockade suppresses brain metastases of NSCLC by interfering the ceramide metabolism via hijacking YY1 binding
